gsc (ZFIN:ZDB-GENE-980528-2060)
GO-CAM causal activity model. Organism: Danio rerio.

Annotated activities:
- gsc acts causally upstream of or within anterior/posterior axis specification [direct assay: PMID 19369398]
- gsc acts causally upstream of or within brain development [genetic interaction: PMID 16364286]
- gsc acts causally upstream of or within dorsal/ventral pattern formation [genetic interaction: PMID 19369398]
- gsc acts causally upstream of or within otic vesicle development [mutant phenotype: PMID 27791112]
- gsc acts causally upstream of or within regulation of epithelial to mesenchymal transition [mutant phenotype: PMID 27791112]
- gsc acts causally upstream of or within dorsal/ventral axis specification [expression pattern: PMID 8104775]
- gsc acts causally upstream of or within neural plate anterior/posterior regionalization [genetic interaction: PMID 16364286]
- gsc acts causally upstream of or within neuroblast delamination [mutant phenotype: PMID 27791112]